# PPP1R10
Type: protein
Organism: Homo sapiens
Identifier: Q96QC0
Protein name: Serine/threonine-protein phosphatase 1 regulatory subunit 10

Curated causal relations that act on it:
1. NUAK1 (NUAK family SNF1-like kinase 1) up-regulates the activity of PPP1R10 by phosphorylation.
  Evidence (PMID 32006464; Homo sapiens): Here, we show that NUAK1 is a predominantly nuclear protein that associates with a network of nuclear protein phosphatase 1 (PP1) interactors and that PNUTS, a nuclear regulatory subunit of PP1, is phosphorylated by NUAK1. Inhibition of NUAK1 abolishes chromatin association of PNUTS, reduces spliceosome activity, and suppresses nascent RNA synthesis.